L-tryptophan degradation IX

17 reactions in ModelSEED biochemistry, ordered through shared intermediates.

1. acetaldehyde:NAD+ oxidoreductase (CoA-acetylating) (rxn00171): NAD + CoA + Acetaldehyde <=> NADH + Acetyl-CoA + H+. EC 1.2.1.10; dG'0 -4.9 +/- 0.6 kcal/mol (openTECR)
2. 4-hydroxy-2-oxopentanoate pyruvate-lyase (acetaldehyde-forming) (rxn00540): Pyruvate + Acetaldehyde <=> 4-Hydroxy-2-oxovalerate. EC 4.1.3.39; dG'0 -2.4 +/- 0.5 kcal/mol (eQuilibrator)
3. unnamed reaction (rxn46208): 4-Hydroxy-2-oxovalerate <=> H2O + (2Z)-2-hydroxypenta-2,4-dienoate. dG'0 5.1 +/- 0.5 kcal/mol (eQuilibrator)
4. indoleamine 2,3-dioxygenase (rxn25059): O2 + L-Tryptophan => N-Formyl-L-kynurenine. EC 1.13.11.11, 1.13.11.52
5. formylkynureninase (rxn19202): H2O + N-Formyl-L-kynurenine <=> Formate + H+ + Kynurenine. EC 3.5.1.9
6. L-kynurenine-3-hydroxylase (rxn19994): NADPH + O2 + H+ + Kynurenine => H2O + NADP + 3-Hydroxykynurenine. EC 1.14.13.9
7. 3-HYDROXY-KYNURENINASE-RXN.c (rxn13182): H2O + 3-Hydroxykynurenine => L-Alanine + H+ + 3-Hydroxyanthranilate. EC 3.7.1.3; dG'0 -13.9 +/- 0.6 kcal/mol (eQuilibrator)
8. 3-Hydroxyanthranilate:oxygen 3,4-oxidoreductase (decyclizing) (rxn01927): O2 + 3-Hydroxyanthranilate => 2-Amino-3-carboxymuconate semialdehyde. EC 1.13.11.6
9. 2-Amino-3-carboxymuconate semialdehyde carboxy-lyase (rxn03003): H+ + 2-Amino-3-carboxymuconate semialdehyde => CO2 + 2-Aminomuconate semialdehyde. EC 4.1.1.45
10. 2-Aminomuconate semialdehyde:NAD+ 6-oxidoreductase (rxn02744): H2O + NAD + 2-Aminomuconate semialdehyde => NADH + 2 H+ + o-Aminomuconate. EC 1.2.1.32; dG'0 -8.5 +/- 0.4 kcal/mol (eQuilibrator)
11. 2-aminomuconate aminohydrolase (rxn18182): H2O + o-Aminomuconate => NH3 + (2Z)-5-oxohex-2-enedioate. EC 3.5.99.5; dG'0 -6.6 +/- 0.6 kcal/mol (eQuilibrator)
12. 4-oxalocrotonate carboxy-lyase (rxn18926): H+ + (2Z)-5-oxohex-2-enedioate => CO2 + 2-keto-4-pentenoate. EC 4.1.1.77
13. 2-keto-4-pentenoate (vinylpyruvate)hydratase (rxn17400): H2O + 2-keto-4-pentenoate <=> 4-Hydroxy-2-oxovalerate. EC 4.2.1.80; dG'0 -0.6 +/- 0.4 kcal/mol (eQuilibrator)
14. Kynurenine 3-monooxygenase (rxn13171): NADPH + O2 + H+ + L-Kynurenine => H2O + NADP + 3-Hydroxykynurenine. EC 1.14.13.9
15. unnamed reaction (rxn41825): H2O + N-Formyl-L-kynurenine => Formate + H+ + L-Kynurenine. EC 3.5.1.9
16. unnamed reaction (rxn42805): H2O + o-Aminomuconate => NH3 + (3E)-2-oxohex-3-enedioate. EC 3.5.99.5; dG'0 -6.6 +/- 0.6 kcal/mol (eQuilibrator)
17. unnamed reaction (rxn48231): H+ + (3E)-2-oxohex-3-enedioate => CO2 + (2Z)-2-hydroxypenta-2,4-dienoate

Classes: L-tryptophan Degradation; Proteinogenic Amino Acid Degradation; Amino Acid Degradation; Degradation/Utilization/Assimilation

Contains: 2-amino-3-carboxymuconate semialdehyde degradation to 2-hydroxypentadienoate; 2-hydroxypenta-2,4-dienoate degradation; L-tryptophan degradation to 2-amino-3-carboxymuconate semialdehyde